A KEGG ortholog group

The ortholog described above: Demerecviridae probable exonuclease subunit 2
KEGG ortholog K27423
Symbol: D13
EC: 3.1.11.-
